NFAM1 (Homo sapiens): relations recorded in Comparative Toxicogenomics Database

NFAM1 is affected by 4,4'-sulfonyldiphenol [PMID 31601247]; Aflatoxin B2 alpha [PMID 30157460]; N(alpha)-methyl-L-tryptophan [PMID 31054353]; S-(1,2-dichlorovinyl)-L-cysteine [PMID 35811015]; aflatoxin B1 [PMID 30157460]; all-trans-retinoic acid [PMID 33167477]; atrazine [PMID 22378314]; benzo[a]pyrene [PMID 27901495, 30157460]; benzo[e]pyrene [PMID 30157460]; bisphenol A [PMID 31601247]; ethylparaben [PMID 37690743]; fonofos [PMID 22847954]; lipopolysaccharide [PMID 35811015]; methapyrilene [PMID 30157460]; parathion [PMID 22847954]; perfluorooctanoic acid [PMID 36326898]; terbufos [PMID 22847954]; triclosan [PMID 30510588, 34523531]; valproic acid [PMID 29154799].